MNXR157993: reaction in the MetaNetX namespace

Reaction: (3R)-3-hydroxyoctanoyl-[acp] = Trans oct-2-enoyl-[acp] + H2O
Not balanced or not checked.
Compounds:
- (3R)-3-hydroxyoctanoyl-[acp] (MNXM1093089; biggM:h3octacp)
- Trans oct-2-enoyl-[acp] (MNXM1094300; biggM:toct2enacp)
- H2O (WATER; mnx:WATER), H2O, charge 0, SMILES [H]O[H]

The same reaction in each source database:
- BiGG H3T2E: H2O H2O + Trans oct-2-enoyl-[acp] = (3R)-3-hydroxyoctanoyl-[acp]
